# Pcdhb14
Organism: Mus musculus
Protein name: Protocadherin beta-14

Receptors in cell-cell communication lists:
- Pcdhb14 (Protocadherin beta-14): listed by ConnectomeDB2025; PMID 25171406